Schematic overview of MBL-dependent activation of the lectin pathway of complement
Mannan-Binding Lectin in Cardiovascular Disease. Izabela Pągowska-Klimek, et al. Biomed Res Int. 2014;2014:616817. PMC4022110, Figure 1

Schematic overview of MBL-dependent activation of the lectin pathway of complement. Modified from []. Scheme of MBL-MASP complex based on [].

Text mining of the figure suggests these Homo sapiens genes: C2, C4A, C4B, C3, C5, C6
